Organism: Streptococcus agalactiae serotype III (strain NEM316)

Sub-pathway: L-glutamate 5-semialdehyde from L-glutamate
Step 1 of 2: Glutamate 5-kinase, gene proB (gbs0273), UniProt P65794, EC 2.7.2.11
  L-glutamate + ATP = L-glutamyl 5-phosphate + ADP [RHEA:14877]
  Location: Cytoplasm
  Function: Catalyzes the transfer of a phosphate group to glutamate to form L-glutamate 5-phosphate.
  Evidence for the pathway: by sequence model
Step 2 of 2: Gamma-glutamyl phosphate reductase, gene proA (gbs0274), UniProt Q8E783, EC 1.2.1.41
  L-glutamate 5-semialdehyde + phosphate + NADP(+) = L-glutamyl 5-phosphate + NADPH + H(+) [RHEA:19541]
  Location: Cytoplasm
  Function: Catalyzes the NADPH-dependent reduction of L-glutamate 5-phosphate into L-glutamate 5-semialdehyde and phosphate. The product spontaneously undergoes cyclization to form 1-pyrroline-5-carboxylate.
  Evidence for the pathway: by sequence model

Pathway: L-proline biosynthesis (amino-acid biosynthesis) in Streptococcus agalactiae serotype III (strain NEM316).
